Compound: Arvensoside A
KEGG compound C08923

[Properties]
- Formula: C48H78O18
- Exact mass: 942.5188
- Mol weight: 943.12

[Classification]
- Phytochemical compounds > Terpenoids > Triterpenoids (C30) > Others
- Glycosides > O-glycosides > Saponins > Triterpenoid

[Cross-references]
- CAS: 110219-89-1
- PubChem: 11115
- ChEBI: 2856
- KNApSAcK: C00003499
- NIKKAJI: J451.222G
